Ring finger protein 18 (gene RNF18, UniProt A9Q1J6, BMDBP02459)

Organism: Bos taurus
Type: enzyme
General function: Involved in protein binding

Associated metabolites
Zinc